Organism: Homo sapiens

Complexes listed under this subunit:
- 4EHP-GIGYF2 co-translational mRNA decay complex, [this subunit] variant: EIF4E2, GIGYF2, [this subunit] [ComplexPortal; PMID 14755292, 33053355, 28698298]
- 4EHP-GIGYF1 co-translational mRNA decay complex, [this subunit] variant: EIF4E2, GIGYF1, [this subunit] [ComplexPortal; PMID 14755292, 33053355, 28698298; PDB:5nvk]

Subunit: ZNF598